Target: SMCR8
Organism: Homo sapiens
Identifier: Q8TEV9
Protein name: Guanine nucleotide exchange protein SMCR8

Regulation collected from pathway and interaction resources:
TBK1 (Serine/threonine-protein kinase TBK1) acts on SMCR8 [PhosphoSite, REACH, Sparser; PMID 28611593, 28696821, 29282133]
ULK1 (Serine/threonine-protein kinase ULK1) activates SMCR8 [HINT, KEGG, PhosphoSite; PMID 27103069, 30669939]
HIF1A (Hypoxia-inducible factor 1-alpha) regulates transcription of SMCR8 [HTRIdb; PMID 19828020]
Phosphorylation at Ser400 by ULK1 [PhosphoSite]
Phosphorylation at Ser402 by TBK1 [PhosphoSite, REACH, Sparser; PMID 28611593, 28696821, 29282133]
Phosphorylation at Ser492 by ULK1 [PhosphoSite]
Phosphorylation at Ser562 by ULK1 [PhosphoSite]
Phosphorylation at Thr666 by ULK1 [PhosphoSite]
Phosphorylation at Thr796 by TBK1 [PhosphoSite, REACH, Sparser; PMID 28611593, 28696821]
Binding partners, no direction known: C9orf72 [HINT, HuRI, IntAct; PMID 27103069, 30669939, 32303654, 32848248, 33961781, 34145292, 34297726, 27107012, 29950492, 32296183]; RB1CC1 [SPIKE; PMID 20562859]

Intercellular roles and location: intracellular